pkz (ZFIN:ZDB-GENE-050301-2)
Organism: Danio rerio
Type: Gene Ontology causal activity model

Annotated activities:
- pkz has left-handed Z-DNA binding [PMID 27265117]
- pkz has protein kinase activity [PMID 18312693]